C1b-C2b:*-*:C1b+C1b-C2b+C2b; C1b-C2b:*-*:C1b+C5a-C2b+C2c; C1b-C2b:*-*:C1b+C5a-C2b+C5a; C5a-C2c:*-*:C1b+C6a+O5a-C2b+C6a+O1a
KEGG reaction class RC00935 (atom-type changes at the reaction centre, the different atoms and the matched atoms)

Substrate-product pairs:
* 2-Hydroxy-6-oxo-6-phenylhexa-2,4-dienoate / 2,6-Dioxo-6-phenylhexanoate

Reactions:
* 2,6-Dioxo-6-phenylhexanoate + NADP+ <=> 2-Hydroxy-6-oxo-6-phenylhexa-2,4-dienoate + NADPH + H+ (R03463)
